2-Hydroxy-2-hydropyrone-4,6-dicarboxylate (cpd03183) in ModelSEED biochemistry

formula C7H4O6, charge -2, mass 184.0; SMILES O=C([O-])C1=CC(O)OC(C(=O)[O-])=C1; InChIKey MLOJGZHQNWCBAC-UHFFFAOYSA-L

Synonyms: 2-hydroxy-2H-pyran-4,6-dicarboxylate; 2-hydroxy-4-carboxymuconate semialdehyde hemiacetal; 4-carboxy-2-hydroxymuconate semialdehyde hemiacetal; 6-hydroxy-6H-pyran-2,4-dicarboxylate

KEGG C05375; MetaCyc CPD-2542; ChEBI 61985

Formed in:
- 4-Carboxy-2-hydroxymuconate semialdehyde => 2-Hydroxy-2-hydropyrone-4,6-dicarboxylate (rxn03097, EC 5.5.1.1)
Consumed in:
- NAD + 2-Hydroxy-2-hydropyrone-4,6-dicarboxylate <=> NADH + H+ + 2-Pyrone-4,6-dicarboxylate (rxn02981, EC 1.1.1.312, 1.2.1.45)
- NADP + 2-Hydroxy-2-hydropyrone-4,6-dicarboxylate <=> NADPH + H+ + 2-Pyrone-4,6-dicarboxylate (rxn02982, EC 1.1.1.312, 1.2.1.45)